Curated chemical-gene interactions, Comparative Toxicogenomics Database
Organism: Rattus norvegicus

Effects on cell and tissue processes:
- the compound inhibits the reaction [hippuric acid results in decreased glucose metabolic process], in Kidney Cortex (PMID 1706104)

Compound: Sulfonylurea Compounds (MeSH D013453)
